PRKD2 (Homo sapiens): relations recorded in HumanCyc
The pairs below are inferred automatically from reactions and complexes. Any citations are for those, not for the pair itself.

PRKD2 catalyses a step that follows the step catalysed by OGA [PMID 11788610].